Curated chemical-gene interactions, Comparative Toxicogenomics Database
Organism: Rattus norvegicus

Interactions in context:
- the compound inhibits the reaction [2,3',4,4',5-pentachlorobiphenyl results in increased expression of ATG9A protein] (PMID 32895711)
- the compound inhibits the reaction [2,3',4,4',5-pentachlorobiphenyl results in increased expression of BECN1 protein] (PMID 32895711)
- the compound promotes the reaction [Propofol results in increased cleavage of CASP3 protein] (PMID 36640868)
- the compound inhibits the reaction [2,3',4,4',5-pentachlorobiphenyl results in increased expression of DAPK2 protein] (PMID 32895711)
- the compound inhibits the reaction [Doxorubicin results in increased expression of DDIT3 protein] (PMID 28495616)
- the compound inhibits the reaction [3,5-dihydroxyphenylglycine results in increased activity of GRM1 protein] (PMID 14622174)
- the compound inhibits the reaction [[3,5-dihydroxyphenylglycine results in increased activity of GRM1 protein] which results in increased abundance of Calcium] (PMID 14622174)
- the compound inhibits the reaction [Doxorubicin results in increased expression of HSPA5 protein] (PMID 28495616)
- the compound inhibits the reaction [2,3',4,4',5-pentachlorobiphenyl results in increased expression of ORAI1 protein] (PMID 32895711)
- the compound inhibits the reaction [2,3',4,4',5-pentachlorobiphenyl results in decreased expression of SQSTM1 protein] (PMID 32895711)
- the compound inhibits the reaction [2,3',4,4',5-pentachlorobiphenyl results in increased expression of STIM1 protein] (PMID 32895711)
- the compound inhibits the reaction [[Phenylephrine results in increased expression of TRPC3 protein] which results in increased transport of Calcium] (PMID 19244478)
- the compound inhibits the reaction [1-oleoyl-2-acetoyl-sn-glycerol promotes the reaction [TRPC6 protein results in increased uptake of Calcium]] (PMID 11535132)
- the compound inhibits the reaction [Acetylcholine promotes the reaction [TRPC6 protein results in increased uptake of Calcium]] (PMID 11535132)
- the compound promotes the reaction [Propofol results in decreased expression of TRPC6 protein] (PMID 36640868)
- the compound promotes the reaction [2,3',4,4',5-pentachlorobiphenyl results in decreased expression of TUBB3 protein] (PMID 32895711)

Effects on cell and tissue processes:
- the compound promotes the reaction [Propofol results in increased apoptotic process], in Cerebral Cortex (PMID 36640868)
- the compound inhibits the reaction [Doxorubicin affects calcium ion homeostasis], in Myocytes, Cardiac (PMID 28495616)
- the compound inhibits the reaction [GAST protein results in increased histamine secretion mediated by immunoglobulin], in Stomach, Enterochromaffin-like Cells, Cells, Cultured (PMID 11788349)
- the compound inhibits the reaction [AGT protein modified form results in increased inorganic cation import across plasma membrane], in Kidney, Podocytes, Cells, Cultured (PMID 24037962)
- the compound promotes the reaction [Propofol affects learning] (PMID 36640868)
- the compound promotes the reaction [Propofol affects memory] (PMID 36640868)
- the compound inhibits the reaction [Thapsigargin results in increased positive regulation of store-operated calcium channel activity], in Basophils, Cell Line, Tumor (PMID 19467708)

Compound: 1-(2-(3-(4-methoxyphenyl)propoxy)-4-methoxyphenylethyl)-1H-imidazole (MeSH C063159)
